MNXR179002: TRANS-RXNBWI-115572.ce.maizeexp.ATP_ATP

Reaction: PMF (MNXM01) [side 1] + ATP (MNXM3) [side 1] = PMF (MNXM01) [side 2] + ATP (MNXM3) [side 2]
Mass and charge balanced. Transport between compartments.

The same reaction in each source database:
- ModelSEED rxn29784 (TRANS-RXNBWI-115572.ce.maizeexp.ATP_ATP): ATP [outside] + H+ [outside] = ATP [inside] + H+ [inside]
